A mathematical model (Homo sapiens)

Compartments: cell (size 1) GO:0005623

Species
- D: symbol agonist; initial 1e-08; CHEBI:35569
- DR: initial 0; CHEBI:35569; UniProt P18825 ADRA2C; UniProt P08913 ADRA2A; UniProt P18089 ADRA2B
- DRG_GDP: initial 0; CHEBI:17552; CHEBI:35569; UniProt P08913 ADRA2A; GO:0005834; UniProt P18089 ADRA2B; UniProt P18825 ADRA2C
- DRG: initial 0; CHEBI:35569; UniProt P18089 ADRA2B; GO:0005834; UniProt P08913 ADRA2A; UniProt P18825 ADRA2C
- GDP: initial 0; CHEBI:17552
- DRG_GTP: initial 0; CHEBI:15996; CHEBI:35569; UniProt P08913 ADRA2A; GO:0005834; UniProt P18089 ADRA2B; UniProt P18825 ADRA2C
- GTP: initial 1e-05; CHEBI:15996
- R: symbol Recptor; initial 1e-09; UniProt P08913 ADRA2A; UniProt P18089 ADRA2B; UniProt P18825 ADRA2C
- G_GDP: initial 1e-09; CHEBI:17552; GO:0005834
- G_GTP: initial 0; CHEBI:15996; GO:0005834

Reactions
1. Forming  DR: D + R <=> DR
   rate = cell * (k1 * agonist * Recptor - k7 * DR)
   with k1 = 5e+06, k7 = 0.5
   GO:0031690
2. DR binding with G_GDP produc DRG_GDP: DR + G_GDP <=> DRG_GDP
   rate = cell * (k2 * DR * G_GDP - k8 * DRG_GDP)
   with k2 = 1e+08, k8 = 0.1
   GO:0001664
3. GDP releasing: DRG_GDP <=> GDP + DRG
   rate = cell * (k3 * DRG_GDP - k9 * DRG * GDP)
   with k3 = 0.1, k9 = 100000
   GO:0043241
4. GTP binding with DRG: DRG + GTP <=> DRG_GTP
   rate = cell * (k4 * DRG * GTP - k10 * DRG_GTP)
   with k4 = 1e+07, k10 = 0.1
   GO:0005525, GO:0032403
5. DRG_GTP dissociates(G protein activation): DRG_GTP => G_GTP + DR
   rate = cell * k5 * DRG_GTP
   with k5 = 0.05
   GO:0043241
6. G protein inactivated: G_GTP => G_GDP
   rate = cell * k6 * G_GTP
   with k6 = 0.1
   GO:0003924

This is Thomsen1988_AdenylateCyclase_Inhibition (BioModels BIOMD0000000082).

Organism: Homo sapiens
Publication: PMID 2904647
Annotated as: GO:0031684, GO:0007194

This model was created according to the paper Inhibition of Adenylate Cyclase Is Mediated by the High Affinity Conformation of the alpha2-Adrenergic Receptor published in 1988. The figure4 (steady state curve) in the paper has been simulated having the same plot with Copasi 4.0.19 (development) and roadRunner(online).Because the initial concentration of R and D were not given in the paper ,so we gave it 1e-9 Mol/L and 1e-8 Mol/L respectively.
Pay attention that the simulations of steady state concentration of species in arbitrary units are shown for figure4 and figure6 in the paper.